Type: synthetic organic

Targets:
Casein kinase 2 (inhibitor, inhibition, selective; pIC50 8.6; rat; PMID 21870818)
Casein kinase 2 (inhibitor, inhibition, selective; pIC50 9.0; human; PMID 21870818)
Pim-1 proto-oncogene, serine/threonine kinase [PIM1] (inhibitor, inhibition; pIC50 5.1; human; PMID 21870818)

Ligand: CX-5279